Relative expression of components in the CaR/p38 MAPK signaling cascade, as determined by QPCR in FA-6 (F) and T3M-4 (T) pancreatic carcinoma cell lines
Calcium insensitivity of FA-6, a cell line derived from a pancreatic cancer associated with humoral hypercalcemia, is mediated by the significantly reduced expression of the Calcium Sensitive Receptor transduction component p38 MAPK. Richard Morgan, et al. Mol Cancer. 2006;5:51-51. PMC1634870, F1

The relative expression of components in the CaR/p38 MAPK signaling cascade, as determined by QPCR in FA-6 (F) and T3M-4 (T) pancreatic carcinoma cell lines. The relative level of expression of each component is shown below a schematic pathway for this signaling cascade. Each value shown is a mean of six independent experiments; error bars represent the standard error of the mean.

Possible Homo sapiens genes, matched automatically to the figure's text: MAPK13, MAPK12, MAP3K12, MAP2K4, MAP3K7, RAF1, MAP2K3, MAPK11, MAP2K6, MAPK14, SLC2A4RG, BRAF, MAP2K7, MAP2K5, GRB2, MAP3K19, HRAS, MAP2K1, MAP2K2, TAOK1, MAP3K13, MAP3K21, MAPK10, MAP3K20, TAOK2, MAPK9, MAPK1, MAP3K14, MAP3K8, KRAS, MAPK3, MAP3K2, MAPK8, MAP3K5, NRAS, MAP3K4, MAP3K6, TAOK3, ARAF, MAP3K10, MAP3K3, MAP3K15, MAP3K9, MAP3K1, MAP3K11
